Organisms with evidence: Corynebacterium glutamicum, Bacillus anthracis, Corynebacterium glutamicum R, Acinetobacter baylyi ADP1, Neurospora crassa
Source: MetaCyc
The source copy stores no step order; order and directions below are inferred from shared metabolites.

Steps:
1. shikimate + NAD+ => 3-dehydroshikimate + NADH + H+ (EC 1.1.1.24)
   enzyme: shikimate dehydrogenase [Corynebacterium glutamicum], encoded by qsuD (Cgl0424)
2. 3-dehydroshikimate => protocatechuate + H2O (EC 4.2.1.118)
   enzyme: 3-dehydroshikimate dehydratase [Bacillus anthracis], encoded by asbF (BA_1986); cofactors: Mn2+; inhibited by Zn2+
   enzyme: dehydroshikimate dehydratase [Corynebacterium glutamicum], encoded by qsuB (A4QB63)
   enzyme: dehydroshikimate dehydratase [Acinetobacter sp. ADP1], encoded by quiC (ACIAD1714)
   enzyme: dehydroshikimate dehydratase, gene not recorded
   enzyme: 3-dehydroshikimate dehydratase [Neurospora crassa], encoded by qa-4 (NCU06024); cofactors: Mg2+

Genes (5): qsuD, asbF, qsuB, quiC, qa-4

Pathway name: shikimate degradation II

Identifier: PWY-6419
Pathway class: Shikimate Degradation
Expected taxonomic range: Bacillota; Actinobacteria
